Organism: Bos taurus
Type: enzyme
General function: Involved in calcium ion binding
Specific function: Regulatory subunit of calcineurin, a calcium-dependent, calmodulin stimulated protein phosphatase. Confers calcium sensitivity.

## Associated metabolites
Calcium

Protein: Calcineurin subunit B type 1 (gene PPP3R1, UniProt P63099, BMDBP01314)